Organism: Homo sapiens
Category: Drug Action

## Compounds and other labels in the diagram
Oxazepam

Pathway: Oxazepam Drug Metabolism Action Pathway (PW144947)